Reaction: Petrobactin (MNXM20400) + H2O (WATER) = O-[S-(3,4-dihydroxybenzoyl)pantetheine-4'-phosphoryl]serine residue (MNXM6851) + N(1)-(3,4-dihydroxybenzoyl)-N(8),N'(8)-citryl-bis(spermidine) (MNXM8926)
Not balanced or not checked.
Compounds:
- Petrobactin (MNXM20400; keggC:C22273), C34H50N6O11, charge 0, SMILES O=C(CC(O)(CC(=O)NCCCCNCCCNC(=O)C1=CC=C(O)C(O)=C1)C(=O)O)NCCCCNCCCNC(=O)C1=CC=C(O)C(O)=C1
- H2O (WATER; mnx:WATER), H2O, charge 0, SMILES [H]O[H]
- O-[S-(3,4-dihydroxybenzoyl)pantetheine-4'-phosphoryl]serine residue (MNXM6851; chebi:144963), C21H29N3O11PS*2, charge -1, SMILES [*]N[C@@H](COP(=O)([O-])OCC(C)(C)[C@@H](O)C(=O)NCCC(=O)NCCSC(=O)C1=CC=C(O)C(O)=C1)C([*])=O
- N(1)-(3,4-dihydroxybenzoyl)-N(8),N'(8)-citryl-bis(spermidine) (MNXM8926; chebi:149594), C27H48N6O8, charge 2, SMILES [NH3+]CCC[NH2+]CCCCNC(=O)CC(O)(CC(=O)NCCCC[NH2+]CCCNC(=O)C1=CC=C(O)C(O)=C1)C(=O)[O-]

The same reaction in each source database:
- ModelSEED: 34-DHB-AsbD-Proteins + N1-(3,4-dihydroxybenzoyl)-N8,N'8-citryl-bis(spermidine) = H2O + petrobactin

Names: RXN-10679.c

Source identifiers: ModelSEED rxn21037
MetaNetX MNXR175804
